MNXR186265: Xaa-Trp aminopeptidase

Reaction: a proteinogenic amino acid (MNXM1075) + a peptide with an N-terminal L-tryptophan (MNXM21347) = Protein-With-N-Terminal-X-Trp (MNXM1100990) + H2O (WATER)
Not balanced or not checked.
Compounds:
- a proteinogenic amino acid (MNXM1075; metacycM:Amino-Acids-20), C2H4NO2*, charge 0, SMILES [*][C@H]([NH3+])C(=O)[O-]
- a peptide with an N-terminal L-tryptophan (MNXM21347; metacycM:Protein-With-N-Terminal-Tryptophans), C13H14N3O2*2, charge 1, SMILES [*]C(=O)[C@H]([*])NC(=O)[C@@H]([NH3+])CC1=CNC2=C1C=CC=C2
- Protein-With-N-Terminal-X-Trp (MNXM1100990; seedM:cpd36241), C15H16N4O3*3, charge 1, SMILES [*]C(=O)[C@H]([*])NC(=O)[C@H](CC1=CNC2=CC=CC=C12)NC(=O)[C@H]([*])[NH3+]
- H2O (WATER; mnx:WATER), H2O, charge 0, SMILES [H]O[H]
EC numbers: 3.4.11.16 (Xaa-Trp aminopeptidase)

The same reaction in each source database:
- ModelSEED rxn45373: H2O + Protein-With-N-Terminal-X-Trp = Amino-Acids-20 + Protein-With-N-Terminal-Tryptophans
